Pathway: dimethylallyl diphosphate biosynthesis
Organism: Geobacillus kaustophilus (strain HTA426)

Class: Isoprenoid biosynthesis

Sub-pathway: dimethylallyl diphosphate from (2E)-4-hydroxy-3-methylbutenyl diphosphate
Step 1 of 1: 4-hydroxy-3-methylbut-2-enyl diphosphate reductase, gene ispH (GK2477), UniProt Q5KX24, EC 1.17.7.4
  isopentenyl diphosphate + 2 oxidized [2Fe-2S]-[ferredoxin] + H2O = (2E)-4-hydroxy-3-methylbut-2-enyl diphosphate + 2 reduced [2Fe-2S]-[ferredoxin] + 2 H(+) [RHEA:24488]
  dimethylallyl diphosphate + 2 oxidized [2Fe-2S]-[ferredoxin] + H2O = (2E)-4-hydroxy-3-methylbut-2-enyl diphosphate + 2 reduced [2Fe-2S]-[ferredoxin] + 2 H(+) [RHEA:24825]
  Cofactors: [4Fe-4S] cluster
  Evidence for the pathway: by sequence model
